lysine dehydrogenase
EC 1.4.1.15
Class: Oxidoreductases > Acting on the CH-NH2 group of donors > With NAD+ or NADP+ as acceptor
Systematic name: L-lysine:NAD+ oxidoreductase (deaminating, cyclizing)

[Reaction]
L-lysine + NAD+ = 1,2-didehydropiperidine-2-carboxylate + NH3 + NADH + H+

[Reactions in KEGG]
alpha-Amino acid + H2O + NAD+ <=> 2-Oxo acid + Ammonia + NADH + H+ (R00145)
alpha-Amino acid + H2O + NADP+ <=> 2-Oxo acid + Ammonia + NADPH + H+ (R00146)
L-Lysine + NAD+ <=> Delta1-Piperideine-2-carboxylate + Ammonia + NADH + H+ (R00445)

[Substrates]
L-lysine; NAD+

[Products]
1,2-didehydropiperidine-2-carboxylate; NH3; NADH; H+

[History]
EC 1.4.1.15 created 1978

[References]
Burgi W et al. L-Lysine dehydrogenase deficiency in a patient with congenital lysine intolerance. Nature 211:854-5 (1966) PMID:4291003
